agmatinase
Rhea reaction RHEA:13929

Enzyme classification: EC 3.5.3.11, agmatinase
Equation: agmatine + H2O = urea + putrescine
Left side:
- agmatine [agmatinium(2+)]: CHEBI:58145; formula C5H16N4, charge 2; SMILES NC(=[NH2+])NCCCC[NH3+]
- H2O [water]: CHEBI:15377; formula H2O, charge 0; SMILES O
Right side:
- urea: CHEBI:16199; formula CH4N2O, charge 0; SMILES NC(N)=O
- putrescine [1,4-butanediammonium]: CHEBI:326268; formula C4H14N2, charge 2; SMILES [NH3+]CCCC[NH3+]
Reaction SMILES (left to right): NC(=[NH2+])NCCCC[NH3+].[H]O[H]>>NC(N)=O.[NH3+]CCCC[NH3+]
Status: approved, chemically balanced.
Gene Ontology function: GO:0008783 agmatinase activity
Cross-references: EcoCyc AGMATIN-RXN; MetaCyc AGMATIN-RXN; Reactome R-HSA-350604.3; KEGG R01157

Enzymes curated in Swiss-Prot (78 proteins, 75 organisms):
- Arabidopsis thaliana (Mouse-ear cress): ARGAH1, Arginase 1, mitochondrial (P46637; curator inference; PMID:28716421); ARGAH2, Arginase 2, chloroplastic/mitochondrial (Q9ZPF5; experimental; PMID:28716421)
- Methanocaldococcus jannaschii (strain ATCC 43067 / DSM 2661 / JAL-1 / JCM 10045 / NBRC 100440) (Methanococcus jannaschii): speB, Agmatinase (Q57757; experimental; PMID:22439800)
- Pyrococcus horikoshii (strain ATCC 700860 / DSM 12428 / JCM 9974 / NBRC 100139 / OT-3): PH0083, Agmatinase (O57839; experimental; PMID:15752699)
- Thermococcus kodakarensis (strain ATCC BAA-918 / JCM 12380 / KOD1) (Pyrococcus kodakaraensis (strain KOD1)): TK0882, N(1)-aminopropylagmatine ureohydrolase (Q5JI38; experimental; PMID:20675472)
- Bacillus anthracis: speB, Agmatinase (Q81JT1)
- Bacillus cereus (strain ATCC 14579 / DSM 31 / CCUG 7414 / JCM 2152 / NBRC 15305 / NCIMB 9373 / NCTC 2599 / NRRL B-3711): speB, Agmatinase (Q814Q2)
- Bacillus subtilis (strain 168): speB, Agmatinase (P70999)
- Blochmanniella floridana: speB, Agmatinase (Q7VRG4)
- Chromobacterium violaceum (strain ATCC 12472 / DSM 30191 / JCM 1249 / CCUG 213 / NBRC 12614 / NCIMB 9131 / NCTC 9757 / MK): speB, Agmatinase (Q7P0S6; by sequence model)
- Citrobacter koseri (strain ATCC BAA-895 / CDC 4225-83 / SGSC4696): speB, Agmatinase (A8APF8; by sequence model)
- Cronobacter sakazakii (strain ATCC BAA-894) (Enterobacter sakazakii): speB, Agmatinase (A7MJQ1; by sequence model)
- Edwardsiella ictaluri (strain 93-146): speB, Agmatinase (C5BAV1; by sequence model)
- Enterobacter sp. (strain 638): speB, Agmatinase (A4WE75; by sequence model)
- Escherichia coli (strain 55989 / EAEC): speB, Agmatinase (B7LFJ6; by sequence model)
- Escherichia coli (strain ATCC 8739 / DSM 1576 / NBRC 3972 / NCIMB 8545 / WDCM 00012 / Crooks): speB, Agmatinase (B1IT67; by sequence model)
- Escherichia coli (strain K12 / DH10B): speB, Agmatinase (B1XF99; by sequence model)
- Escherichia coli (strain K12 / MC4100 / BW2952): speB, Agmatinase (C5A0K6; by sequence model)
- Escherichia coli (strain K12): speB, Agmatinase (P60651)
- Escherichia coli (strain SE11): speB, Agmatinase (B6I775; by sequence model)
- Escherichia coli (strain SMS-3-5 / SECEC): speB, Agmatinase (B1LDE6; by sequence model)
- Escherichia coli (strain UTI89 / UPEC): speB, Agmatinase (Q1R791; by sequence model)
- Escherichia coli O127:H6 (strain E2348/69 / EPEC): speB, Agmatinase (B7UHY3; by sequence model)
- Escherichia coli O139:H28 (strain E24377A / ETEC): speB, Agmatinase (A7ZR59; by sequence model)
- Escherichia coli O157:H7: speB, Agmatinase (P60652; by sequence model)
- Escherichia coli O157:H7 (strain EC4115 / EHEC): speB, Agmatinase (B5YQD4; by sequence model)
- Escherichia coli O17:K52:H18 (strain UMN026 / ExPEC): speB, Agmatinase (B7N7I9; by sequence model)
- Escherichia coli O1:K1 / APEC: speB, Agmatinase (A1AFC5; by sequence model)
- Escherichia coli O45:K1 (strain S88 / ExPEC): speB, Agmatinase (B7MMC5; by sequence model)
- Escherichia coli O6:H1 (strain CFT073 / ATCC 700928 / UPEC): speB, Agmatinase (Q8FE36; by sequence model)
- Escherichia coli O6:K15:H31 (strain 536 / UPEC): speB, Agmatinase (Q0TDR4; by sequence model)
- Escherichia coli O7:K1 (strain IAI39 / ExPEC): speB, Agmatinase (B7NI01; by sequence model)
- Escherichia coli O8 (strain IAI1): speB, Agmatinase (B7LYW6; by sequence model)
- Escherichia coli O81 (strain ED1a): speB, Agmatinase (B7MZN5; by sequence model)
- Escherichia coli O9:H4 (strain HS): speB, Agmatinase (A8A477; by sequence model)
- Escherichia fergusonii (strain ATCC 35469 / DSM 13698 / CCUG 18766 / IAM 14443 / JCM 21226 / LMG 7866 / NBRC 102419 / NCTC 12128 / CDC 0568-73): speB, Agmatinase (B7LPE7; by sequence model)
- Gallus gallus (Chicken): AGMAT, Agmatinase, mitochondrial (Q90XD2; by similarity)
- Glycine max (Soybean) (Glycine hispida): AG1, Arginase 2, chloroplastic/mitochondrial (O49046; by similarity)
- Halalkalibacterium halodurans (strain ATCC BAA-125 / DSM 18197 / FERM 7344 / JCM 9153 / C-125) (Bacillus halodurans): speB, Agmatinase (Q9K6B9)
- Klebsiella pneumoniae subsp. pneumoniae (strain ATCC 700721 / MGH 78578): speB, Agmatinase (A6TDU9; by sequence model)
- Klebsiella variicola (strain 342) (Klebsiella pneumoniae): speB, Agmatinase (B5XUB2; by sequence model)
- Medicago truncatula (Barrel medic) (Medicago tribuloides): ARGAH, Arginase, mitochondrial (G7JFU5; by similarity)
- Neisseria gonorrhoeae (strain ATCC 700825 / FA 1090): speB, Agmatinase (Q5F6R3; by sequence model)
- Neisseria gonorrhoeae (strain NCCP11945): speB, Agmatinase (B4RP98; by sequence model)
- Neisseria meningitidis serogroup A / serotype 4A (strain DSM 15465 / Z2491): speB, Agmatinase (P60653; by sequence model)
- Neisseria meningitidis serogroup B (strain ATCC BAA-335 / MC58): speB, Agmatinase (P60654; by sequence model)
- Neisseria meningitidis serogroup C (strain 053442): speB, Agmatinase (A9M254; by sequence model)
- Neisseria meningitidis serogroup C / serotype 2a (strain ATCC 700532 / DSM 15464 / FAM18): speB, Agmatinase (A1KVF9; by sequence model)
- Oryza sativa subsp. indica (Rice): B0616E02-H0507E05.7, Arginase 1, mitochondrial (B8AU84; by similarity)
- Oryza sativa subsp. japonica (Rice): ARG1, Arginase 1, mitochondrial (Q7X7N2; by similarity)
- Photorhabdus laumondii subsp. laumondii (strain DSM 15139 / CIP 105565 / TT01) (Photorhabdus luminescens subsp. laumondii): speB, Agmatinase (Q7N122; by sequence model)
- Proteus mirabilis: speB, Agmatinase (Q7X3P1)
- Proteus mirabilis (strain HI4320): speB, Agmatinase (B4F1A3; by sequence model)
- Salmonella agona (strain SL483): speB, Agmatinase (B5F5K3; by sequence model)
- Salmonella choleraesuis (strain SC-B67): speB, Agmatinase (Q57K36; by sequence model)
- Salmonella dublin (strain CT_02021853): speB, Agmatinase (B5FUJ0; by sequence model)
- Salmonella enteritidis PT4 (strain P125109): speB, Agmatinase (B5QXK5; by sequence model)
- Salmonella gallinarum (strain 287/91 / NCTC 13346): speB, Agmatinase (B5RE39; by sequence model)
- Salmonella heidelberg (strain SL476): speB, Agmatinase (B4THG3; by sequence model)
- Salmonella newport (strain SL254): speB, Agmatinase (B4T5I5; by sequence model)
- Salmonella paratyphi A (strain AKU_12601): speB, Agmatinase (B5BFP3; by sequence model)
- Salmonella paratyphi A (strain ATCC 9150 / SARB42): speB, Agmatinase (Q5PJH7; by sequence model)
- Salmonella paratyphi B (strain ATCC BAA-1250 / SPB7): speB, Agmatinase (A9N3R6; by sequence model)
- Salmonella paratyphi C (strain RKS4594): speB, Agmatinase (C0PY54; by sequence model)
- Salmonella schwarzengrund (strain CVM19633): speB, Agmatinase (B4TV53; by sequence model)
- Salmonella typhi: speB, Agmatinase (P60655; by sequence model)
- Salmonella typhimurium (strain LT2 / SGSC1412 / ATCC 700720): speB, Agmatinase (P60656; by sequence model)
- Schizosaccharomyces pombe (strain 972 / ATCC 24843) (Fission yeast): SPBC8E4.03, Putative agmatinase 2 (O42887); SPAC11D3.09, Putative agmatinase 1 (Q10088); SPAPB24D3.03, Putative agmatinase 3 (Q9C0Y9; by similarity)
- Serratia proteamaculans (strain 568): speB, Agmatinase (A8GIX7; by sequence model)
- Shigella boydii serotype 18 (strain CDC 3083-94 / BS512): speB, Agmatinase (B2U0V8; by sequence model)
- Shigella boydii serotype 4 (strain Sb227): speB, Agmatinase (Q31WK0; by sequence model)
- Shigella dysenteriae serotype 1 (strain Sd197): speB, Agmatinase (Q32C02; by sequence model)
- Shigella flexneri: speB, Agmatinase (P60657; by sequence model)
- Shigella flexneri serotype 5b (strain 8401): speB, Agmatinase (Q0T0V7; by sequence model)
- Shigella sonnei (strain Ss046): speB, Agmatinase (Q3YXT4; by sequence model)
- Sodalis glossinidius (strain morsitans): speB, Agmatinase (Q2NRD3; by sequence model)

Literature: PMID:28716421, PMID:4908780, PMID:15752699, PMID:22439800, PMID:28343923
